Automatic matches of the figure's words to Homo sapiens gene names (unchecked): BCL2, PKD1, DUSP1, GRHL3, E2F2, E2F1, CCNE1, E2F3, TNFSF12, PPARA, CCNO, MYC, CCND1, SMAD2, SMAD3

Caption: The Top Network Associated with the DERs Selected by the Criteria of 4-fold Change in Whole BloodThe functions related to this network are defined as cancer, organismal injury and abnormalities, and reproductive system disease. miRNAs, indicated as green half circles, represent the selected DERs. The connection with Ppara is shown using pink arrows. The analysis was performed using the Ingenuity Pathway Analysis (IPA) program at http://www.ingenuity.com. Error bars show SD.
Paper: Reverse Expression of Aging-Associated Molecules through Transfection of miRNAs to Aged Mice. Jung-Hee Kim, et al. Mol Ther Nucleic Acids. 2017 Mar 17;6:106-115. PMC5363412, F1
Pathway figure: Top Network Associated with the DERs Selected by the Criteria of 4-fold Change in Whole BloodThe functions related to this network are defined as cancer, organismal injury and abnormalities, and reproductive system disease
